Reaction: 5,6,7,8-tetrahydromonapterin + NADP(+) = 7,8-dihydromonapterin + H(+) + NADPH
Mass and charge balanced.

The same reaction in each source database:
- ModelSEED: NADP + H4-MPt = NADPH + H+ + 7,8-dihydromonapterin

Names: RXN0-6367.c; dihydromonapterin reductase
EC numbers: 1.5.1.-; 1.5.1.50 (dihydromonapterin reductase)
Source identifiers: ModelSEED rxn26379
MetaNetX MNXR196414
